Tmem18 (MGI:MGI:2387176)
GO-CAM causal activity model. Organism: Homo sapiens, Mus musculus.

Annotated activities:
- Tmem18 acts causally upstream of or within eating behavior [mutant phenotype: PMID 28811369]
- Tmem18 acts causally upstream of or within energy homeostasis [mutant phenotype: PMID 28811369]
- Tmem18 has protein binding; input NDC1 [physical interaction: PMID 28811369]
- Tmem18 has protein binding; input AAAS [physical interaction: PMID 28811369]
Other statements:
- Tmem18 (located in nuclear membrane (part of paraventricular hypothalamic nucleus)) [direct assay: PMID 28811369]